Pathway: L-histidine degradation into L-glutamate
Organism: Acidiphilium cryptum (strain JF-5)

Class: Amino-acid degradation

Sub-pathway: N-formimidoyl-L-glutamate from L-histidine
Step 1 of 3: Histidine ammonia-lyase, gene hutH (Acry_1747), UniProt A5FZB9, EC 4.3.1.3
  L-histidine = trans-urocanate + NH4(+) [RHEA:21232]
  Location: Cytoplasm
  Evidence for the pathway: by sequence model
Step 2 of 3: Urocanate hydratase, gene hutU (Acry_1749), UniProt A5FZC1, EC 4.2.1.49
  4-imidazolone-5-propanoate = trans-urocanate + H2O [RHEA:13101]
  Cofactors: NAD(+)
  Location: Cytoplasm
  Function: Catalyzes the conversion of urocanate to 4-imidazolone-5-propionate.
  Evidence for the pathway: by sequence model
Step 3 of 3: Imidazolonepropionase, gene hutI (Acry_1746), UniProt A5FZB8, EC 3.5.2.7
  4-imidazolone-5-propanoate + H2O = N-formimidoyl-L-glutamate [RHEA:23660]
  Cofactors: Zn(2+), Fe(3+)
  Location: Cytoplasm
  Evidence for the pathway: by sequence model
